Organism: Homo sapiens

Regulation collected from pathway and interaction resources:
1. Signalling regulators without a cited paper, each activates [this gene product]: ELANE [Wang]
2. AR (Androgen receptor) induces transcription of [this gene product] [TRRUST, DoRothEA confidence D; PMID 11532861]
3. GATA3 (Trans-acting T-cell-specific transcription factor GATA-3) induces transcription of [this gene product] [ExTRI, GEREDB, NTNU.Curated, TRRUST, DoRothEA confidence D; PMID 19232384]
4. NFIA (Nuclear factor 1 A-type) induces transcription of [this gene product] [ExTRI, NTNU.Curated; PMID 8526898]
5. SP1 (Transcription factor Sp1) induces transcription of [this gene product] [ExTRI, NTNU.Curated; PMID 8526898]
6. hsa-miR-224-5p targets the mRNA of [this gene product] [miRecords; PMID 20180642]
7. Binding partners, no direction known: SERPINA4 [HPRD, SPIKE; PMID 10862973, 11016932, 16189514]; SERPINA5 [HPRD, SPIKE; PMID 9368023, 16189514]

Intercellular roles and location: intracellular, ligand, receptor, secreted

Target: KLK1
Identifier: P06870
Protein name: Kallikrein-1